Pathway: Amino-acid degradation
Organism: Tritonibacter scottomollicae (Epibacterium scottomollicae)

Class: Amino-acid degradation

Member: D-glutamate N-acetyltransferase, gene dgcN, UniProt A0A2T1AE85, EC 2.3.1.312
  D-glutamate + acetyl-CoA => N-acetyl-D-glutamate + CoA + H(+) [RHEA:76495] PMID:36690779
  Evidence for the pathway: curator inference (PMID:36690779)
